Pathway figure: A common signaling pathway triggers in plant cell during microbial interaction
Paper: Recent Developments in Systems Biology and Metabolic Engineering of Plant–Microbe Interactions. Vishal Kumar, et al. Front Plant Sci. 2016;7:1421. PMC5035732, FIGURE 2
Candidate Homo sapiens genes, from OCR of the figure and alias matching: CASZ1, NUP85, SCN9A
